Automatic matches of the figure's words to Homo sapiens gene names (unchecked): TYK2, JAK1, INS, STAT1, MT-TA, STAT2, FEV, IRF9
Automatic matches of the figure's words to Mus musculus gene names (unchecked): Ins2, Tyk2, Jak1, oe, ba, Pv, Stat1, Socs3, mt-Ta, Stat2, Ins1, Fev, Irf9, hs, Tal

Caption: Viruses and their antagonistic proteins are indicated at the steps of the IFN pathway they affect. Antagonistic proteins are shown adjacent to their targets in alphabetical order. Antagonists in red indicate proof for IFN antagonist by recombinant viruses lacking the IFN antagonist. Antagonists in blue indicate proof by over expression and/or wild-type virus infection.
Paper: Viral tricks to grid-lock the type I interferon system. Gijs A. Versteeg, et al. Curr Opin Microbiol. ;13(4):508-516. PMC2920345, F3
Pathway figure: Viral tricks to grid-lock the type I interferon system
